Automatic matches of the figure's words to Homo sapiens gene names (unchecked): PRMT1, GNMT, PC, HMGCR, CBS
Automatic matches of the figure's words to Mus musculus gene names (unchecked): Prmt1, Gnmt, pc, Hmgcr, Cbs

Caption: HFHC diet for 52 weeks resulted in methionine depletion, excess homocysteine and aberrancy in transmethylation pathway. The decrease in the substrate serine impairs homocysteine remethylation and limits the ability to replete glutathione in the transsulfuration pathway. Legend: cystathionine β-synthase (CBS); dimethylglycine (DMG); γ-glutamylcysteine synthetase (GCS); glutathione (GSH); 3-hydroxy-3-methylglutaryl-coenzyme A reductase (HMGCR); methionine adenosyltransferase (MAT); phosphatidylcholine (PC); phosphatidylethanolamine (PE); protein arginine methytransferas 1 (PRMT1); s-adenosylmethionine (SAM); s-adenosylhomocysteine (SAH); s-adenosylhomocysteine hydrolase (SAHH).
Paper: Dysregulated Hepatic Methionine Metabolism Drives Homocysteine Elevation in Diet-Induced Nonalcoholic Fatty Liver Disease. Tommy Pacana, et al. PLoS One. 2015;10(8):e0136822. PMC4556375, F5
Pathway figure: Dysregulated Hepatic Methionine Metabolism Drives Homocysteine Elevation in Diet-Induced Nonalcoholic Fatty Liver Disease
